EC 3.2.1.22: alpha-galactosidase (BRENDA) (part 18 of 19)
Reaction: Hydrolysis of terminal, non-reducing alpha-D-galactose residues in alpha-D-galactosides, including galactose oligosaccharides, galactomannans and galactolipids

Purification (continued):
- Ni-chelating Sepharose column chromatography and DEAE-Sepharose column chromatography; Bacteroides thetaiotaomicron [Okuyama 2009]
- Ni-NTA agarose column chromatography; Sphingomonas sp. [Zhou 2012]
- Ni-NTA agarose column chromatography and Superdex 200 gel filtration; Pseudoalteromonas sp. [Bakunina 2014]
- Ni-NTA column chromatography; Rhizopus sp. ACCC 30795 [Cao 2009b]
- Ni2+-Sepharose column chromatography; Oryza sativa, Homo sapiens [Li 2007, Guce 2010]
- one of the enzyme preparations, P1, shows a single protein with 33000 Da and the second preparation, P2, has two proteins with 31000 Da and 33000 Da; Glycine max [Guimaraes 2001]
- partial purification by DEAE-Sepharose column chromatography; Debaryomyces hansenii [Baffa Junior 2018]
- phenyl Sepharose CL-4B column chromatography; Geobacillus stearothermophilus [Gote 2006]
- production of alpha-galactosidase by Humicola lutea immobilized in a hybrid sol-gel matrix consisting of tetraethylorthosilicate as a precursor and a mixture of polyethyleneglycol and polyvinylalcohol. Best results were obtained with 2 g of the sol-gel particles per culture flask using 144-h runs, giving a high level of enzyme titer exceeding the activity of free cells during four cycles of operation; Humicola lutea [Spasova 2009]
- Q Sepharose Fast Flow column chromatography and ammonium sulfate precipitation; Limosilactobacillus fermentum [Carrera-Silva 2006]
- Q-Sepharose Fast Flow column chromatography, hydroxyapatite column chromatography, Mono Q 5/50 GL column chromatography, and Superdex 200 HR 10/30 gel filtration; Saccharolobus solfataricus [Brouns 2006]
- recombinant alpha-galactosidase AgaA A355E; Geobacillus stearothermophilus [Foucault 2006]
- recombinant alpha-galactosidase AgaB; Geobacillus stearothermophilus [Foucault 2006]
- recombinant enzyme; Homo sapiens [Chen 2000a]
- separation and purification technique for both alpha-galactosidase and invertase simply using ammoniumsulphate and tert-butanol under different conditions. alpha-Galactosidase and invertase are purified 15- and 12-fold with 50 and 54% activity recovery, respectively. Method is non-chromatographic and economical for protein purification; Aspergillus oryzae [Dhananjay 2008]
- Sephacryl S-200 gel filtration; Aspergillus terreus [Falkoski 2006]
- Talon metal affinity resin column chromatography, and Superdex 200 gel filtration; Bifidobacterium longum subsp. Longum [Sasaki 2021]
- three-phase partitioning method. The addition of n-butanol, t-butanol, and isopropanol in the presence of ammonium sulfate pushes the protein out of the solution to form an interfacial precipitate layer between the lower aqueous and upper organic layers, resulting in 12fold purification with activity recovery of 92%; Aspergillus oryzae [Dhananjay 2009]
- using Ni-NTA chromatography; Flavobacterium sp., Rasamsonia emersonii [Zhou 2010, Simila 2010]

Application:
- analysis (comparison of glycolytic and chitinolytic enzyme activities between desert and oasis flies of Phlebotomus papatasi to evaluate potential differences in susceptibility to infection with Leishmania major); Phlebotomus papatasi [Jacobson 2007]
- analysis (determinantion of alpha-galactosidase A activity in samples from patients with Fabry disease and healthy controls. Average enzyme activity in dried blood spot samples prepared using EDTA tubes is higher compared to those spotted directly irrespective of disease status); Homo sapiens [Olivova 2009]
- biotechnology (Concavalin A-alpha-galactosidase complex entrapped in calcium alginate and crosslinked Concavalin A-alpha-galactosidase complex entrapped calcium alginate retain 74 and 61% activity, respectively. Crosslinked Concavalin A-alpha-galactosidase entrapped complex exhibit enhanced thermostability and show 62% of activity (38%) after 360 min at 65°C. Entrapped crosslinked Concavalin A-alpha-galactosidase complex preparation is superior in the continuous hydrolysis of oligosaccharides in soymilk by batch processes compared to the other entrapped preparations); Aspergillus terreus [Shankar 2011]
- degradation (enzyme completely hydrolyzes raffinose and stachyose present in soybeans and kidney beans at 50°C within 60 min); Rhizomucor miehei [Katrolia 2012]
- medicine (Fabry disease is a X-linked inborn error of glycolipid metabolism caused by deficiency of the lysosomal enzyme alpha-galactosidase A. An improved method of production of recombinant alpha-galactosidase A for use in humans is needed in order to develop new approaches for enzyme therapy. Purified recombinant enzyme is taken up by fibroblasts derived from fabry disease patients and normal enzyme levels can be restored under theses conditions); Homo sapiens [Chen 2000b]
- medicine (Fabry disease is a lysosomal storage disorder caused by deficient lysosomal alpha-galactosidase A activity. Rapid degradation of mutant R301Q is observed in TgM/KO mouse fibroblasts treated with brefeldin A, and the amount of R301Q enzyme markedly increases by pretreatment with 1-deoxygalactonojirimycin starting 12 h prior to addition of brefeldin A. The enhancement of alpha-galactosidase A activity and its protein level by 1-deoxygalactonojirimycin-treatment is selectively observed in brefeldin A-treated COS-7 cells expressing R301Q); Homo sapiens [Hamanaka 2008]
- medicine (Fabry disease is an X-linked genetic disorder resulting from a deficiency of alpha-galactosidase activity. Correlation of structural changes and clinical and biochemical phenotypes is demonstrated. Structural investigation is useful for elucidating the bases of Fabry disease and clinical treatment); Homo sapiens [Matsuzawa 2005]
- medicine (T-cells from normal controls resond with 28% increase in alpha-galactosidase activity to treatment with 1-deoxygalactonojirimycin. In cells from patients with Fabry disease, response depends on he mutantion and ranges from no increase to fully normal activity. In normal cells and in cells from patients responding more than 25%, an increase in the mature lysosomal form of enzyme is observed after treatment. In the group of intermediate respoders with increases of 7-25% in activity upon treatment, an increase in protein stain but incomplete processing of the enzyme to the mature form is detected); Homo sapiens [Shin 2008]
- medicine (determinantion of alpha-galactosidase A activity in samples from patients with Fabry disease and healthy controls. Average enzyme activity in dried blood spot samples prepared using EDTA tubes is higher compared to those spotted directly irrespective of disease status); Homo sapiens [Olivova 2009]
- medicine (enzyme activity is detected in unstimulated whole saliva and mainly due to isoform A activity. Activity is higher in unclarified samples than in clarified ones and shows wide daily variations. Activity in whole salivea is significantly higher than in glandular saliva. There is no difference in activity according to gender, blood type, and secretor status); Homo sapiens [Oh 2008]
- medicine (in male patients with Fabry disease, an X-linked disorder of glycosphingolipid metabolism caused by deficient activity of the lysosomal enzyme alpha-galactosidase A, treatment with agalsidase alfa, i.e. alpha-galactosidase A produced by gene activation in a human cell line, does not affect proteinuria. Agalsidase alfa may stabilize kidney function); Homo sapiens [West 2009]
- medicine (in patients with sporadic Parkinson's disease, the activities of alpha-D-galactosidase A are significantly decreased, compared to age- and sex-matched healthy controls. No significant differences in activities of other ten lysosomal acid hydrolases are observed); Homo sapiens [Wu 2008]
- medicine (seroconversion from blood group B to 0 of human erythrocytes); Coffea sp. [Zhu 1996]
- medicine (the enzyme is used for Fabry disease diagnosis, since in leukocytes, pre-incubation at 50°C for 60 min is effective to differentiate Fabry disease patients from healthy controls); Homo sapiens [Daitx 2015]
- medicine (transgenic mouse expressing human mutant alpha-galactosidase R301Q in an endogenous enzyme deficient background is a biochemical animal model for studying active site specific chaperone therapy for Fabry disease); Homo sapiens [Ishii 2004]
- molecular biology (alpha-galactosidase is used as a simple yet powerful reporter enzyme system in Saccharopolyspora erythraea. This reporter sytem has the distinct advantage of quantitatively measuring the level of alpha-galactosidase activity quickly and easily from culture supernatant); Saccharopolyspora erythraea [Post 2005]
- nutrition; Trametes cinnabarina, Coffea sp. [Mitsutomi 1985, Kuo 1983]
- nutrition (beet sugar refining); Umbelopsis vinacea [Crueger 1984, Shibuya 1997]
- nutrition (food ingredients containing alpha-1,6-galactoside bond elicit gastrointestinal disturbances in monogastric animals, including humans. Pretreatment of such ingredients with alpha-galactosidase has the potential to alleviate this condition); Caldanaerobius polysaccharolyticus [King 2002]
- nutrition (in soymilk, Lactobacillus curvatus R08 completely hydrolyzes the non-digestive oligosaccharides after 18-24 h of fermentation. The abilities to degrade raffinose sugars and, particularly, to produce organic acids from sugar, could contribute to reductions in the anti-nutritional properties of soy, and to the accumulation of compounds with beneficial properties during food processing); Latilactobacillus curvatus [Yoon 2008]
- nutrition (in soymilk, Leuconostoc mesenteroides JK55 completely hydrolyzes the non-digestive oligosaccharides after 18-24 h of fermentation. The abilities to degrade raffinose sugars and, particularly, to produce organic acids from sugar, could contribute to reductions in the anti-nutritional properties of soy, and to the accumulation of compounds with beneficial properties during food processing); Leuconostoc mesenteroides [Yoon 2008]
- nutrition (incubation of intracellular enzyme with soy milk for 6 h at 55°C reduces stachyose and raffinose amounts by 100% and 73%, respectively); Debaryomyces hansenii [Viana 2009]
- nutrition (potential for the removal of raffinose and stachyose from soymilk); Pleurotus floridanus [Ramalingam 2007]
- nutrition (soymilk processing); Trametes cinnabarina [Ohtakara 1984]
- synthesis (production of extracellular alpha-galactosidase by solid-state fermentation. Soybean flour is the best solid substrate, and packed-bed bioreactors perform well giving a yield of 197 U/gds, with a forced aeration of 2 vvm. Highest yield is obtained after 96 h of incubation); Streptomyces griseoloalbus [Anisha 2008]
- synthesis (the mutant is an efficient alpha-galactosynthase producing different galactosylated disaccharides from beta-galactosyl-azide donors and 4-nitrophenyl-alpha-and beta-glycosides as acceptors); Thermotoga maritima [Cobucci-Ponzano 2011]

Names used:
- 1,6-alpha-D-galactoside galactohydrolase; Sphingomonas sp. [Zhou 2012]
- a-galactosidase; Cucumis sativus [Hu 2009]
- Ag-I (isoform); Acinetobacter sp. [E 2015]
- Ag-II (isoform); Acinetobacter sp. [E 2015]
- Aga-F78; Rhizopus sp., Rhizopus sp. ACCC 30795 [Cao 2007, Cao 2009b]
- Aga-Y; Yersinia pestis [Cao 2008]
- AgaA (isoform); Geobacillus stearothermophilus [Merceron 2012]
- agaAJB13; Sphingomonas sp. [Zhou 2012]
- AgaB (isoform); Geobacillus stearothermophilus [Merceron 2012]
- AgaI; Phanerodontia chrysosporium [Brumer III 1999b]
- AGal; Saccharomyces cerevisiae, Homo sapiens [Fernandez-Leiro 2010a, Alvarez-Cao 2019, Citro 2016]
- AgalB; Bispora sp. [Wang 2010]
- Agalsidase alfa; Homo sapiens [West 2009]
- AglA; Penicillium canescens [Sinitsyna 2008]
- AglC; Penicillium canescens, Aspergillus nidulans [Sinitsyna 2008, Nakai 2010]
- AkalphaGal; Oryza sativa [Lee 2009]
- alkaline alpha-gal form 1; Cucumis sativus [Hu 2009]
- alkaline alpha-galactosidase; Oryza sativa, Cucumis sativus [Lee 2009, Meng 2008]
- alkaline alpha-galactosidase form 1; Cucumis sativus [Hu 2009]
- alpha-D-galactopyranoside galactohydrolase; Talaromyces flavus [Simerska 2007]
- alpha-D-galactosidase; Coffea arabica, Coffea canephora, Phlebotomus papatasi, Talaromyces flavus, Pseudoalteromonas sp. [Marraccini 2005, Jacobson 2007, Simerska 2007, Balabanova 2010]
- Alpha-D-galactoside galactohydrolase; Geobacillus stearothermophilus, Glycine max, Aspergillus terreus, Penicillium griseoroseum, Streptomyces griseoloalbus, Aspergillus niger, Penicillium chrysogenum, Pseudoalteromonas sp., Streptomyces coelicolor, Debaryomyces hansenii, Pseudoalteromonas sp. KMM 701 [Gote 2007, Falkoski 2006, Gote 2006, Anisha 2007, Aleksieva 2010, Balabanova 2010, Bakunina 2014, Merceron 2012, Solaiman 2018, Baffa Junior 2018, Golotin 2016]
- alpha-Gal; Helianthus annuus, Limosilactobacillus fermentum, Saccharolobus solfataricus, Homo sapiens, Cucumis sativus, Pseudoalteromonas sp., Streptomyces coelicolor, Penicillium chrysogenum sp. 23 [Kim 2003, Carrera-Silva 2006, Brouns 2006, Guce 2010, Meng 2008, Bakunina 2014, Solaiman 2018, Yakimova 2017]
- alpha-Gal A; Homo sapiens [Ishii 2000, Ishii 2007, Guce 2010, Lukas 2013]
- alpha-Gal II; Oryza sativa [Li 2007]
- alpha-Gal III; Oryza sativa [Li 2007]
- alpha-gal1; Rasamsonia emersonii [Simila 2010]
- alpha-galactosidase; Phlebotomus papatasi, Thalassococcus halodurans, Cucumis sativus, Flavobacterium sp., Citrobacter freundii, Bispora sp., Aspergillus nidulans, Mus musculus, Saccharomyces cerevisiae, Aspergillus terreus, Priestia megaterium, Rasamsonia emersonii, Lactobacillus acidophilus, Homo sapiens, Arabidopsis thaliana, Acer pseudoplatanus [Jacobson 2007, Lee 2007, Meng 2008, Zhou 2010, Chakladar 2011, Wang 2010, Nakai 2010, Darmoise 2010, Fernandez-Leiro 2010b, Shankar 2011, Patil 2010, Simila 2010, Fredslund 2011, Tsukimura 2011, Peters 2010, Keegstra 1970]
- alpha-galactosidase 1; Carica papaya [Soh 2006]
- alpha-galactosidase 2; Carica papaya [Soh 2006]
- alpha-galactosidase 3; Carica papaya [Soh 2006]
- alpha-galactosidase A; Homo sapiens [Ishii 2004, Ishii 2007, Yan 2010, Daitx 2012, Lukas 2013, Daitx 2015, Riera 2015]
- alpha-galactosidase AgaA A355E; Geobacillus stearothermophilus [Foucault 2006]
- alpha-galactosidase AgaB; Geobacillus stearothermophilus [Foucault 2006]
- alpha-galactosidase I; Umbelopsis vinacea [Fujimoto 2009]
- alpha-galactosidase I (isoform); Acinetobacter sp. [E 2015]
- alpha-galactosidase II; Oryza sativa [Li 2007]
- alpha-galactosidase II (isoform); Acinetobacter sp. [E 2015]
- alpha-galactosidase III; Oryza sativa [Li 2007]
- alpha-galactoside galactohydrolase; Oryza sativa [Li 2007]
- alphaGal1; Talaromyces flavus [Simerska 2007]
- ATSIP2; Arabidopsis thaliana [Peters 2010]
- blAga3; Bifidobacterium longum subsp. Longum [Sasaki 2021]
- BLGA_00330; Bifidobacterium longum subsp. Longum [Sasaki 2021]
- E1 alpha-galactosidase; Aspergillus terreus [Ferreira 2011]
- E2 alpha-galactosidase; Aspergillus terreus [Ferreira 2011]
- E3 alpha-galactosidase; Aspergillus terreus [Ferreira 2011]
- Fabrazyme (commercial preparation); Homo sapiens [Citro 2016]
- Gal36; Rhizomucor miehei [Katrolia 2012]
- GALA; Thermotoga maritima [Comfort 2007]

References:
[Crueger 1984] Crueger, A.; Crueger, W. Carbohydrates (1984), Biotechnology (Kieslich, K. , ed. ) Verlag Chemie, Weinheim, 6A, 421-457.
[Mitsutomi 1985] Mitsutomi, M.; Uchida, Y.; Ohtakara, A. Immobilization of thermostable alpha-galactosidase from Pycnoporus cinnabarinus on chitin and some properties of the immobilized enzyme (1985), J. Ferment. Technol., 63, 325-329.
[Kuo 1983] Kuo, J.Y.; Goldstein, J. alpha-D-Galactosidase immobilized on a soluble polymer (1983), Enzyme Microb. Technol., 5, 285-290.
[Shibuya 1997] Shibuya, H.; Kobayashi, H.; Sato, T.; Kim, W.S.; Yoshida, S.; Kaneko, S.; Kasamo, K.; Kusakabe, I. Purification, characterization and cDNA cloning of a novel alpha-Galactosidase from Mortierella vinacea (1997), Biosci. Biotechnol. Biochem., 61, 592-598.
[Ohtakara 1984] Ohtakara, A.; Mitsutomi, M.; Uchida, Y. Purification and enzymatic properties of alpha-galactosidase from Pycnoporus cinnabarinus (1984), Agric. Biol. Chem., 48, 1319-1327.
[Zhu 1996] Zhu, A.; Leng.L.; Monahan, C.; Zhang, Z.; Hurst, R.; Lenny, L.; Goldstein, J. Characterization of a recombinant alpha-galactosidase for use in seroconversion from blood group B to 0 of human erythrocytes (1996), Arch. Biochem. Biophys., 327, 324-329.
[Ishii 2000] Ishii, S.; Suzuki, Y.; Fan, J.Q. Role of Ser-65 in the activity of alpha-galactosidase A: characterization of a point mutation (S65T) detected in a patient with Fabry disease (2000), Arch. Biochem. Biophys., 377, 228-233.
[Kim 2003] Kim, W.D.; Kaneko, S.; Park, G.G.; Tanaka, H.; Kusakabe, I.; Kobayashi, H. Purification and characterization of alpha-galactosidase from sunflower seeds (2003), Biotechnol. Lett., 25, 353-358.
[King 2002] King, M.R.; White, B.A.; Blaschek, H.P.; Chassy, B.M.; Mackie, R.I.; Cann, I.K.O. Purification and characterization of a thermostable alpha-galactosidase from Thermoanaerobacterium polysaccharolyticum (2002), J. Agric. Food Chem., 50, 5676-5682.
[Guimaraes 2001] Guimaraes, V.M.; Tavares de Rezende, S.; Moreira, M.A.; Goncalves de Barros, E.; Felix, C.R. Characterization of alpha-galactosidases from germinating soybean seed and their use for hydrolysis of oligosaccharides (2001), Phytochemistry, 58, 67-73.
[Chen 2000a] Chen, Y.; Jin, M.; Goodrich, L.; Smith, G.; Coppola, G.; Calhoun, D.H. Purification and characterization of human alpha-galactosidase A expressed in insect cells using a baculovirus vector (2000), Protein Expr. Purif., 20, 228-236.
[Chen 2000b] Chen, Y.; Jin, M.; Egborge, T.; Coppola, G.; Andre, J.; Calhoun, D.H. Expression and characterization of glycosylated and catalytically active recombinant human alpha-galactosidase A produced in Pichia pastoris (2000), Protein Expr. Purif., 20, 472-484.
[Foucault 2006] Foucault, M.; Watzlawick, H.; Mattes, R.; Haser, R.; Gouet, P. Crystallization and preliminary X-ray diffraction studies of two thermostable alpha-galactosidases from glycoside hydrolase family 36 (2006), Acta Crystallogr. Sect. F, 62, 100-103.
[Post 2005] Post, D.A.; Luebke, V.E. Purification, cloning, and properties of alpha-galactosidase from Saccharopolyspora erythraea and its use as a reporter system (2005), Appl. Microbiol. Biotechnol., 67, 91-96.
[Ishii 2004] Ishii, S.; Yoshioka, H.; Mannen, K.; Kulkarni, A.B.; Fan, J.Q. Transgenic mouse expressing human mutant alpha-galactosidase A in an endogenous enzyme deficient background: a biochemical animal model for studying active-site specific chaperone therapy for Fabry disease (2004), Biochim. Biophys. Acta, 1690, 250-257.
[Matsuzawa 2005] Matsuzawa, F.; Aikawa, S.; Doi, H.; Okumiya, T.; Sakuraba, H. Fabry disease: correlation between structural changes in alpha-galactosidase, and clinical and biochemical phenotypes (2005), Hum. Genet., 117, 317-328.
[Soh 2006] Soh, C.P.; Ali, Z.M.; Lazan, H. Characterisation of an alpha-galactosidase with potential relevance to ripening related texture changes (2006), Phytochemistry, 67, 242-254.
[Marraccini 2005] Marraccini, P.; Rogers, W.J.; Caillet, V.; Deshayes, A.; Granato, D.; Lausanne, F.; Lechat, S.; Pridmore, D.; Petiard, V. Biochemical and molecular caracterization of alpha-D-galactosidase from coffee beans (2005), Plant Physiol. Biochem., 43, 909-920.
[Ishii 2007] Ishii, S.; Chang, H.H.; Kawasaki, K.; Yasuda, K.; Wu, H.L.; Garman, S.C.; Fan, J.Q. Mutant alpha-galactosidase A enzymes identified in Fabry disease patients with residual enzyme activity: biochemical characterization and restoration of normal intracellular processing by 1-deoxygalactonojirimycin (2007), Biochem. J., 406, 285-295.
[Comfort 2007] Comfort, D.A.; Bobrov, K.S.; Ivanen, D.R.; Shabalin, K.A.; Harris, J.M.; Kulminskaya, A.A.; Brumer, H.; Kelly, R.M. Biochemical analysis of Thermotoga maritima GH36 alpha-galactosidase (TmGalA) confirms the mechanistic commonality of clan GH-D glycoside hydrolases (2007), Biochemistry, 46, 3319-3330.
[Li 2007] Li, S.; Kim, W.D.; Kaneko, S.; Prema, P.A.; Nakajima, M.; Kobayashi, H. Expression of rice (Oryza sativa L. var. Nipponbare) alpha-galactosidase genes in Escherichia coli and characterization (2007), Biosci. Biotechnol. Biochem., 71, 520-526.
[Carrera-Silva 2006] Carrera-Silva, E.A.; Silvestroni, A.; LeBlanc, J.G.; Piard, J.C.; Savoy de Giori, G.; Sesma, F. A thermostable alpha-galactosidase from Lactobacillus fermentum CRL722: genetic characterization and main properties (2006), Curr. Microbiol., 53, 374-378.
[Gote 2007] Gote, M.M.; Khan, M.I.; Khire, J.M. Active site directed chemical modification of alpha-galactosidase from Bacillus stearothermophilus (NCIM 5146): Involvement of lysine, tryptophan and carboxylate residues in catalytic site (2007), Enzyme Microb. Technol., 40, 1312-1320.
[Cao 2007] Cao, Y.; Yang, P.; Shi, P.; Wang, Y.; Luo, H.; Meng, K.; Zhang, Z.; Wu, N.; Yao, B.; Fan, Y. Purification and characterization of a novel protease-resistant alpha-galactosidase from Rhizopus sp. F78 ACCC 30795 (2007), Enzyme Microb. Technol., 41, 835-841.
[Jacobson 2007] Jacobson, R.L.; Studentsky, L.; Schlein, Y. Glycolytic and chitinolytic activities of Phlebotomus papatasi (Diptera: Psychodidae) from diverse ecological habitats (2007), Folia Parasitol., 54, 301-309.
[Ramalingam 2007] Ramalingam, S.T.; Saraswathy, N.; Sadasivam, S.; Subha, K.; Poorani, N. Purification and properties of alpha-galactosidase from white-rot fungus Pleurotus florida (2007), Indian J. Biochem. Biophys., 44, 76-81.
[Falkoski 2006] Falkoski, D.L.; Guimaraes, V.M.; Callegari, C.M.; Reis, A.P.; de Barros, E.G.; de Rezende, S.T. Processing of soybean products by semipurified plant and microbial alpha-galactosidases (2006), J. Agric. Food Chem., 54, 10184-10190.
[Brouns 2006] Brouns, S.J.; Smits, N.; Wu, H.; Snijders, A.P; Wright, P.C.; de Vos, W.M.; van der Oost, J. Identification of a novel alpha-galactosidase from the hyperthermophilic archaeon Sulfolobus solfataricus. (2006), J. Bacteriol., 188, 2392-2399.
[Simerska 2007] Simerska, P.; Monti, D.; Cechova, I.; Pelantova, H.; Mackova, M.; Bezouska, K.; Riva, S.; Kren, V. Induction and characterization of an unusual alpha-D-galactosidase from Talaromyces flavus (2007), J. Biotechnol., 128, 61-71.
[Gote 2006] Gote, M.M.; Khan, M.I.; Gokhale, D.V.; Bastawde, K.B.; Khire, J.M. Purification, characterization and substrate specificity of thermostable alpha-galactosidase from Bacillus stearothermophilus (NCIM-5146) (2006), Process Biochem., 41, 1311-1317.
[Anisha 2007] Anisha, G.S.; Prema, P. Production of ?-galactosidase by a novel actinomycete Streptomyces griseoloalbus and its application in soymilk hydrolysis (2007), World J. Microbiol. Biotechnol., 23, 859-864.
[Anisha 2008] Anisha, G.S.; John, R.P.; Prema, P.; Pandey, A. Investigation on alpha-galactosidase production by Streptomyces griseoloalbus in a forcefully aerated packed-bed bioreactor operating in solid-state fermentation condition (2008), Appl. Biochem. Biotechnol., 160, 421-427.
[Oh 2008] Oh, J.K.; Lee, J.Y.; Park, H.K.; Kho, H.S. alpha-Galactosidase activity in human saliva (2008), Arch. Oral Biol., 53, 842-848.
[Sinitsyna 2008] Sinitsyna, O.A.; Fedorova, E.A.; Vakar, I.M.; Kondratieva, E.G.; Rozhkova, A.M.; Sokolova, L.M.; Bubnova, T.M.; Okunev, O.N.; Chulkin, A.M.; Vinetsky, Y.P.; Sinitsyn, A.P. Isolation and characterization of extracellular alpha-galactosidases from Penicillium canescens (2008), Biochemistry (Moscow), 73, 97-106.
[Hamanaka 2008] Hamanaka, R.; Shinohara, T.; Yano, S.; Nakamura, M.; Yasuda, A.; Yokoyama, S.; Fan, J.Q.; Kawasaki, K.; Watanabe, M.; Ishii, S. Rescue of mutant alpha-galactosidase A in the endoplasmic reticulum by 1-deoxygalactonojirimycin leads to trafficking to lysosomes (2008), Biochim. Biophys. Acta, 1782, 408-413.
[Cao 2008] Cao, Y.; Huang, H.; Meng, K.; Yang, P.; Shi, P.; Wang, Y.; Luo, H.; Zhang, Z.; Wu, N.; Yao, B. Cloning and functional expression of an alpha-galactosidase from Yersinia pestis biovar Microtus str. 91001 (2008), Biosci. Biotechnol. Biochem., 72, 2203-2205.
[Dhananjay 2008] Dhananjay, S.K.; Mulimani, V.H. Purification of alpha-galactosidase and invertase by three-phase partitioning from crude extract of Aspergillus oryzae (2008), Biotechnol. Lett., 30, 1565-1569.
[Olivova 2009] Olivova, P.; der Veen, K.V.; Cullen, E.; Rose, M.; Zhang, X.K.; Sims, K.B.; Keutzer, J.; Browning, M.F. Effect of sample collection on alpha-galactosidase A enzyme activity measurements in dried blood spots on filter paper (2009), Clin. Chim. Acta, 403, 159-162.
[Yoon 2008] Yoon, M.Y.; Hwang, H.J. Reduction of soybean oligosaccharides and properties of alpha-D-galactosidase from Lactobacillus curvatus R08 and Leuconostoc mesenteroides [corrected] JK55 (2008), Food Microbiol., 25, 815-823.
[Lee 2007] Lee, O.O.; Tsoi, M.M.; Li, X.; Wong, P.K.; Qian, P.Y. Thalassococcus halodurans gen. nov., sp. nov., a novel halotolerant member of the Roseobacter clade isolated from the marine sponge Halichondria panicea at Friday Harbor, USA (2007), Int. J. Syst. Evol. Microbiol., 57, 1919-1924.
[Viana 2009] Viana, P.A.; de Rezende, S.T.; Passos, F.M.; Oliveira, J.S.; Teixeira, K.N.; Santos, A.M.; Bemquerer, M.P.; Rosa, J.C.; Santoro, M.M.; Guimaraes, V.M. Debaryomyces hansenii UFV-1 intracellular alpha-galactosidase characterization and comparative studies with the extracellular enzyme (2009), J. Agric. Food Chem., 57, 2515-2522.
[West 2009] West, M.; Nicholls, K.; Mehta, A.; Clarke, J.T.; Steiner, R.; Beck, M.; Barshop, B.A.; Rhead, W.; Mensah, R.; Ries, M.; Schiffmann, R. Agalsidase alfa and kidney dysfunction in Fabry disease (2009), J. Am. Soc. Nephrol., 20, 1132-1139.
[Dhananjay 2009] Dhananjay, S.K.; Mulimani, V.H. Three-phase partitioning of alpha-galactosidase from fermented media of Aspergillus oryzae and comparison with conventional purification techniques (2009), J. Ind. Microbiol. Biotechnol., 36, 123-128.
[Wu 2008] Wu, G.; Yan, B.; Wang, X.; Feng, X.; Zhang, A.; Xu, X.; Dong, H. Decreased activities of lysosomal acid alpha-D-galactosidase A in the leukocytes of sporadic Parkinsons disease (2008), J. Neurol. Sci., 271, 168-173.
[Shin 2008] Shin, S.H.; Kluepfel-Stahl, S.; Cooney, A.M.; Kaneski, C.R.; Quirk, J.M.; Schiffmann, R.; Brady, R.O.; Murray, G.J. Prediction of response of mutated alpha-galactosidase A to a pharmacological chaperone (2008), Pharmacogenet. Genomics, 18, 773-780.
[Spasova 2009] Spasova, D.; Aleksieva, P.; Nacheva, L.; Kabaivanova, L.; Chernev, G.; Samuneva, B. Examination of Humicola lutea immobilized in sol-gel matrices: effective source of alpha-galactosidase (2009), Z. Naturforsch. C, 63, 893-897.
[Fernandez-Leiro 2010a] Fernandez-Leiro, R.; Pereira-Rodriguez, A.; Cerdan, M.E.; Becerra, M.; Sanz-Aparicio, J. Crystallization and preliminary X-ray diffraction data of alpha-galactosidase from Saccharomyces cerevisiae (2010), Acta Crystallogr. Sect. F, 66, 44-47.
[Fujimoto 2009] Fujimoto, Z.; Kaneko, S.; Kim, W.D.; Park, G.G.; Momma, M.; Kobayashi, H. The tetramer structure of the glycoside hydrolase family 27 alpha-galactosidase I from Umbelopsis vinacea (2009), Biosci. Biotechnol. Biochem., 73, 2360-2364.
[Aleksieva 2010] Aleksieva, P.; Tchorbanov, B.; Nacheva, L. High-yield production of alpha-galactosidase excreted from Penicillium chrysogenum and Aspergillus niger (2010), Biotechnol. Biotechnol. Equip., 24, 1620-1623.
[Guce 2010] Guce, A.I.; Clark, N.E.; Salgado, E.N.; Ivanen, D.R.; Kulminskaya, A.A.; Brumer, H.; Garman, S.C. Catalytic mechanism of human alpha-galactosidase (2010), J. Biol. Chem., 285, 3625-3632.
[Cao 2009b] Cao, Y.; Wang, Y.; Luo, H.; Shi, P.; Meng, K.; Zhou, Z.; Zhang, Z.; Yao, B. Molecular cloning and expression of a novel protease-resistant GH-36 alpha-galactosidase from Rhizopus sp. F78 ACCC 30795 (2009), J. Microbiol. Biotechnol., 19, 1295-1300.
[Okuyama 2009] Okuyama, M.; Kitamura, M.; Hondoh, H.; Kang, M.S.; Mori, H.; Kimura, A.; Tanaka, I.; Yao, M. Catalytic mechanism of retaining alpha-galactosidase belonging to glycoside hydrolase family 97 (2009), J. Mol. Biol., 392, 1232-1241.
[Balabanova 2010] Balabanova, L.A.; Bakunina, I.Y.; Nedashkovskaya, O.I.; Makarenkova, I.D.; Zaporozhets, T.S.; Besednova, N.N.; Zvyagintseva, T.N.; Rasskazov, V.A. Molecular characterization and therapeutic potential of a marine bacterium Pseudoalteromonas sp. KMM 701 alpha-galactosidase (2010), Mar. Biotechnol., 12, 111-120.
[Yan 2010] Yan, S.; Wu, G. Mutation patterns in human alpha-galactosidase A (2010), Mol. Divers., 14, 147-154.
[Lee 2009] Lee, R.H.; Hsu, J.H.; Huang, H.J.; Lo, S.F.; Chen, S.C. Alkaline alpha-galactosidase degrades thylakoid membranes in the chloroplast during leaf senescence in rice (2009), New Phytol., 184, 596-606.
[Meng 2008] Meng, F.; Hu, L.; Wang, S.; Sui, X.; Wei, L.; Wei, Y.; Sun, J.; Zhang, Z. Effects of exogenous abscisic acid (ABA) on cucumber seedling leaf carbohydrate metabolism under low temperature (2008), Plant Growth Regul., 56, 233-244.
[Hu 2009] Hu, L.; Meng, F.; Wang, S.; Sui, X.; Li, W.; Wei, Y.; Sun, J.; Zhang, Z. Changes in carbohydrate levels and their metabolic enzymes in leaves, phloem sap and mesocarp during cucumber (Cucumis sativus L.) fruit development (2009), Sci. Hortic., 121, 131-137.
[Ferreira 2011] Ferreira, J.G.; Reis, A.P.; Guimaraes, V.M.; Falkoski, D.L.; Fialho, L.d.a..S.; de Rezende, S.T. Purification and characterization of Aspergillus terreus alpha-galactosidases and their use for hydrolysis of soymilk oligosaccharides (2011), Appl. Biochem. Biotechnol., 164, 1111-1125.
[Zhou 2010] Zhou, J.; Shi, P.; Huang, H.; Cao, Y.; Meng, K.; Yang, P.; Zhang, R.; Chen, X.; Yao, B. A new beta-galactosidase from symbiotic Flavobacterium sp. TN17 reveals four residues essential for beta-galactosidase activity of gastrointestinal bacteria (2010), Appl. Microbiol. Biotechnol., 88, 1297-1309.
[Chakladar 2011] Chakladar, S.; Cheng, L.; Choi, M.; Liu, J.; Bennet, A.J. Mechanistic evaluation of MelA alpha-galactosidase from Citrobacter freundii: a family 4 glycosyl hydrolase in which oxidation is rate-limiting (2011), Biochemistry, 50, 4298-4308.
[Wang 2010] Wang, H.; Luo, H.; Li, J.; Bai, Y.; Huang, H.; Shi, P.; Fan, Y.; Yao, B. An alpha-galactosidase from an acidophilic Bispora sp. MEY-1 strain acts synergistically with beta-mannanase (2010), Biores. Technol., 101, 8376-8382.
[Nakai 2010] Nakai, H.; Baumann, M.J.; Petersen, B.O.; Westphal, Y.; Hachem, M.A.; Dilokpimol, A.; Duus, J.?.; Schols, H.A.; Svensson, B. Aspergillus nidulans alpha-galactosidase of glycoside hydrolase family 36 catalyses the formation of alpha-galacto-oligosaccharides by transglycosylation (2010), FEBS J., 277, 3538-3551.
[Darmoise 2010] Darmoise, A.; Teneberg, S.; Bouzonville, L.; Brady, R.O.; Beck, M.; Kaufmann, S.H.; Winau, F. Lysosomal alpha-galactosidase controls the generation of self lipid antigens for natural killer T cells (2010), Immunity, 33, 216-228.
[Fernandez-Leiro 2010b] Fernandez-Leiro, R.; Pereira-Rodriguez, A.; Cerdan, M.E.; Becerra, M.; Sanz-Aparicio, J. Structural analysis of Saccharomyces cerevisiae alpha-galactosidase and its complexes with natural substrates reveals new insights into substrate specificity of GH27 glycosidases (2010), J. Biol. Chem., 285, 28020-28033.
[Shankar 2011] Shankar, S.K.; Kumar, S.K.; Mulimani, V.H. Calcium alginate entrapped preparation of alpha-galactosidase: its stability and application in hydrolysis of soymilk galactooligosaccharides (2011), J. Ind. Microbiol. Biotechnol., 38, 1399-1405.
[Patil 2010] Patil, A.G.; K, P.K.; Mulimani, V.H.; Veeranagouda, Y.; Lee, K. alpha-Galactosidase from Bacillus megaterium VHM1 and its application in removal of flatulence-causing factors from soymilk (2010), J. Microbiol. Biotechnol., 20, 1546-1554.
[Simila 2010] Simila, J.; Gernig, A.; Murray, P.; Fernandes, S.; Tuohy, M.G. Cloning and expression of a thermostable alpha-galactosidase from the thermophilic fungus Talaromyces emersonii in the methylotrophic yeast Pichia pastoris (2010), J. Microbiol. Biotechnol., 20, 1653-1663.
[Fredslund 2011] Fredslund, F.; Hachem, M.A.; Larsen, R.J.; S?rensen, P.G.; Coutinho, P.M.; Lo Leggio, L.; Svensson, B. Crystal structure of alpha-galactosidase from Lactobacillus acidophilus NCFM: insight into tetramer formation and substrate binding (2011), J. Mol. Biol., 412, 466-480.
[Tsukimura 2011] Tsukimura, T.; Chiba, Y.; Ohno, K.; Saito, S.; Tajima, Y.; Sakuraba, H. Molecular mechanism for stabilization of a mutant alpha-galactosidase A involving M51I amino acid substitution by imino sugars (2011), Mol. Genet. Metab., 103, 26-32.
[Peters 2010] Peters, S.; Egert, A.; Stieger, B.; Keller, F. Functional identification of Arabidopsis ATSIP2 (At3g57520) as an alkaline alpha-galactosidase with a substrate specificity for raffinose and an apparent sink-specific expression pattern (2010), Plant Cell Physiol., 51, 1815-1819.
[Daitx 2012] Daitx, V.V.; Mezzalira, J.; Goldim, M.P.; Coelho, J.C. Comparison between alpha-galactosidase A activity in blood samples collected on filter paper, leukocytes and plasma (2012), Clin. Biochem., 45, 1233-1238.
[Bakunina 2014] Bakunina, I.Y.; Balabanova, L.A.; Golotin, V.A.; Slepchenko, L.V.; Isakov, V.V.; Rasskazov, V.A. Stereochemical course of hydrolytic reaction catalyzed by alpha-galactosidase from cold adaptable marine bacterium of genus Pseudoalteromonas (2014), Front. Chem., 2, 89.
[Zhou 2012] Zhou, J.; Dong, Y.; Li, J.; Zhang, R.; Tang, X.; Mu, Y.; Xu, B.; Wu, Q.; Huang, Z. Cloning, heterologous expression, and characterization of novel protease-resistant alpha-galactosidase from new Sphingomonas strain (2012), J. Microbiol. Biotechnol., 22, 1532-1539.
[Lukas 2013] Lukas, J.; Giese, A.K.; Markoff, A.; Grittner, U.; Kolodny, E.; Mascher, H.; Lackner, K.J.; Meyer, W.; Wree, P.; Saviouk, V.; Rolfs, A. Functional characterisation of alpha-galactosidase a mutations as a basis for a new classification system in Fabry disease (2013), PLoS Genet., 9, e1003632.
[Merceron 2012] Merceron, R.; Foucault, M.; Haser, R.; Mattes, R.; Watzlawick, H.; Gouet, P. The molecular mechanism of thermostable beta-galactosidases AgaA and AgaB explained by X-ray crystallography and mutational studies (2012), J. Biol. Chem., 287, 39642-39652.
[Keegstra 1970] Keegstra, K.; Albersheim, P. The Involvement of glycosidases in the cell wall metabolism of suspension-cultured Acer pseudoplatanus cells (1970), Plant Physiol., 45, 675-678.
[Brumer III 1999b] Brumer III, H.; Sims, P.; Sinnott, M. Lignocellulose degradation by Phanerochaete chrysosporium Purification and characterization of the main alpha-galactosidase (1999), Biochem. J., 339, 43-53 .
[Katrolia 2012] Katrolia, P.; Jia, H.; Yan, Q.; Song, S.; Jiang, Z.; Xu, H. Characterization of a protease-resistant alpha-galactosidase from the thermophilic fungus Rhizomucor miehei and its application in removal of raffinose family oligosaccharides (2012), Biores. Technol., 110, 578-586 .
[Cobucci-Ponzano 2011] Cobucci-Ponzano, B.; Zorzetti, C.; Strazzulli, A.; Carillo, S.; Bedini, E.; Corsaro, M.; Comfort, D.; Kelly, R.; Rossi, M.; Moracci, M. A novel alpha-D-galactosynthase from Thermotoga maritima converts beta-D-galactopyranosyl azide to alpha-galacto-oligosaccharides (2011), Glycobiology, 21, 448-456 .
[E 2015] E, S.; Potumarthi, R.; A, N.; Mangamoori, L. Purification and characterisation of intracellular alpha-galactosidases from Acinetobacter sp. (2015), 3 Biotech, 5, 925-932 .
[Solaiman 2018] Solaiman, D.; Ashby, R.; Aneja, K.; Crocker, N.; Liu, Y. Galacto-oligosaccharide hydrolysis by genetically-engineered alpha-galactosidase-producing Pseudomonas chlororaphis strains (2018), Biocatal. Agricult. Biotechnol., 13, 213-218 .
[Yakimova 2017] Yakimova, B.; Tchorbanov, B.; Stoineva, I. Alpha-galactosidase and invertase from Penicillium chrysogenum sp.23 Purification, characteristics and hydrolysis of raffinose (2017), Bulg. Chem. Commun., 49, 101-106 .
[Daitx 2015] Daitx, V.V.; Mezzalira, J.; Moraes, V.d.a. .C.; Breier, A.C.; Ce, J.; Coelho, J.C. Comparing the alpha-galactosidase A biochemical properties from healthy individuals and Fabry disease patients (2015), Clin. Chim. Acta, 445, 60-64 .
[Baffa Junior 2018] Baffa Junior, J.; Viana, P.; de Rezende, S.; Soares, N.; Guimaraes, V. Immobilization of an alpha-galactosidase from Debaryomyces hansenni UFV-1 in cellulose film and its application in oligosaccharides hydrolysis (2018), Food Bioprod. Process., 111, 30-36 .
[Alvarez-Cao 2019] Alvarez-Cao, M.E.; Cerdan, M.E.; Gonzalez-Siso, M.I.; Becerra, M. Bioconversion of beet molasses to alpha-galactosidase and ethanol (2019), Front. Microbiol., 10, 405 .
[Citro 2016] Citro, V.; Pena-Garcia, J.; den-Haan, H.; Perez-Sanchez, H.; Del Prete, R.; Liguori, L.; Cimmaruta, C.; Lukas, J.; Cubellis, M.V.; Andreotti, G. Identification of an allosteric binding site on human lysosomal alpha-galactosidase opens the way to new pharmacological chaperones for Fabry disease (2016), PLoS ONE, 11, e0165463 .
[Golotin 2016] Golotin, V.A.; Balabanova, L.A.; Noskova, Y.A.; Slepchenko, L.V.; Bakunina, I.Y.; Vorobieva, N.S.; Terenteva, N.A.; Rasskazov, V.A. Optimization of cold-adapted alpha-galactosidase expression in Escherichia coli (2016), Protein Expr. Purif., 123, 14-18 .
[Riera 2015] Riera, C.; Lois, S.; Dominguez, C.; Fernandez-Cadenas, I.; Montaner, J.; Rodriguez-Sureda, V.; de la Cruz, X. Molecular damage in Fabry disease Characterization and prediction of alpha-galactosidase A pathological mutations (2015), Proteins Struct. Funct. Bioinform., 83, 91-104 .
[Sasaki 2021] Sasaki, Y.; Uchimura, Y.; Kitahara, K.; Fujita, K. Characterization of a GH36 alph-D-galactosidase associated with assimilation of gum arabic in Bifidobacterium longum subsp. longum JCM7052 (2021), J. Appl. Glycosci., 68, 47-52 .